thiocyanate(out) + 2 Na(+)(out) = thiocyanate(in) + 2 Na(+)(in)
Rhea reaction RHEA:71215

Left side:
- thiocyanate (outside): CHEBI:18022; formula CNS, charge -1; SMILES N#C[S-]
- 2 x Na(+) [sodium(1+)] (outside): CHEBI:29101; formula Na, charge 1; SMILES [Na+]
Right side:
- thiocyanate (inside): CHEBI:18022; formula CNS, charge -1; SMILES N#C[S-]
- 2 x Na(+) [sodium(1+)] (inside): CHEBI:29101; formula Na, charge 1; SMILES [Na+]
Reaction SMILES (left to right): N#C[S-].[Na+].[Na+]>>N#C[S-].[Na+].[Na+]
Status: approved, transport across a membrane, chemically balanced.

Enzymes curated in Swiss-Prot (3 proteins, 3 organisms):
- Homo sapiens (Human): SLC5A5, Sodium/iodide cotransporter (Q92911; experimental; PMID:12488351)
- Rattus norvegicus (Rat): Slc5a5, Sodium/iodide cotransporter (Q63008; experimental; PMID:9341168)
- Mus musculus (Mouse): Slc5a5, Sodium/iodide cotransporter (Q99PN0; by similarity)

Literature: PMID:9341168
